Enzyme: 3-fumarylpyruvate hydrolase
EC 3.7.1.20
Class: Hydrolases > Acting on carbon-carbon bonds > In ketonic substances
Systematic name: 3-fumarylpyruvate hydrolase
Also called: nagK (gene name); naaD (gene name)

[Reaction]
* 3-fumarylpyruvate + H2O = fumarate + pyruvate

[Reactions in KEGG]
* 3-Fumarylpyruvate + H2O <=> Fumarate + Pyruvate (R01085)

[Substrates]
* 3-fumarylpyruvate; H2O

[Products]
* fumarate; pyruvate

[Pathways]
* Tyrosine metabolism (map00350)
* Metabolic pathways (map01100)
* Microbial metabolism in diverse environments (map01120)

[Comment]
* The enzyme is involved in bacterial degradation of 5-substituted salicylates, including gentisate (5-hydroxysalicylate), 5-nitrosalicylate and 5-halosalicylates.

[Orthologs]
* fumarylpyruvate hydrolase (nagK, K16165)

[History]
* EC 3.7.1.20 created 2012

[References]
* Zhou NY et al. nag genes of Ralstonia (formerly Pseudomonas) sp. strain U2 encoding enzymes for gentisate catabolism. J Bacteriol 183:700-8 (2001) PMID:11133965
* Qu Y and Spain JC. Molecular and biochemical characterization of the 5-nitroanthranilic acid degradation pathway in Bradyrhizobium sp. strain JS329. J Bacteriol 193:3057-63 (2011) PMID:21498645
